MNXR129529: omega-amidase

Reaction: Glutarylhydroxamate + methanol = hydroxylamine + Methyl glutarate
Not balanced or not checked.
EC numbers: 3.5.1.3 (omega-amidase)

The same reaction in each source database:
- SABIO-RK 10220: Hydroxylamine + Methyl glutarate = Methanol + Glutarylhydroxamate
